L-pipecolate oxidase
KEGG ortholog K26065
Symbol: amaA

Reactions catalysed:
* (S)-2,3,4,5-Tetrahydropyridine-2-carboxylate <=> L-Pipecolate (R08414)

Pathways:
* Lysine degradation (map00310)
* Metabolic pathways (map01100)
* Microbial metabolism in diverse environments (map01120)

Modules:
* Lysine degradation, bacteria, L-lysine => D-lysine => succinate (M00960)

Genes in model organisms:
* Pseudomonas aeruginosa PAO1: PA1028

Cross-references:
* COG: COG0665

References:
* Thompson MG et al. Massively Parallel Fitness Profiling Reveals Multiple Novel Enzymes in Pseudomonas putida Lysine Metabolism. mBio 10:e02577-18 (2019) doi:10.1128/mBio.02577-18
* Thompson MG et al. Robust Characterization of Two Distinct Glutarate Sensing Transcription Factors of Pseudomonas putida l-Lysine Metabolism. ACS Synth Biol 8:2385-2396 (2019) doi:10.1021/acssynbio.9b00255
